Xyloglucans-Galactose-23 (cpd28359) in ModelSEED biochemistry

formula C49H80O43R2, charge 0; SMILES *O[C@@H]1O[C@H](CO)[C@@H](O[C@@H]2O[C@H](CO[C@H]3OC[C@@H](O)[C@H](O)[C@H]3O[C@@H]3O[C@H](O)[C@H](O)[C@H](O)[C@H]3O)[C@@H](O[C@@H]3O[C@H](CO[C@H]4OC[C@@H](O)[C@H](O)[C@H]4O[C@@H]4O[C@H](O)[C@H](O)[C@H](O)[C@H]4O)[C@@H](O[C@@H]4O[C@H](CO[C@H]5OC[C@@H](O)[C@H](O)[C@H]5O)[C@@H](O*)[C@H](O)[C@H]4O)[C@H](O)[C@H]3O)[C@H](O)[C@H]2O)[C@H](O)[C@H]1O

Synonyms: a xyloglucan with galactose side chain at positions 2 and 3; an XLLG xylogulcan

MetaCyc Xyloglucans-Galactose-23

Formed in:
- UDP-galactose + Xyloglucans-Galactose-2 <=> UDP + H+ + Xyloglucans-Galactose-23 (rxn22883)
- UDP-galactose + Xyloglucans-Galactose-3 <=> UDP + Xyloglucans-Galactose-23 (rxn22885)
- Xyloglucans-Galactose-2 + UDP-D-galactopyranose <=> UDP + H+ + Xyloglucans-Galactose-23 (rxn42057)
- Xyloglucans-Galactose-3 + UDP-D-galactopyranose <=> UDP + Xyloglucans-Galactose-23 (rxn44362)
Consumed in:
- GUANOSINE_DIPHOSPHATE_FUCOSE + Xyloglucans-Galactose-23 <=> GDP + H+ + XLFG-Xyloglucans (rxn25589, EC 2.4.1.-)
- GDP-beta-L-fucose + Xyloglucans-Galactose-23 <=> GDP + H+ + XLFG-Xyloglucans (rxn46346)